Pathway: lipoprotein biosynthesis (N-acyl transfer)
Organism: Rhizobium leguminosarum bv. trifolii (strain WSM2304)

Class: Protein modification

Member: Apolipoprotein N-acyltransferase, gene lnt (Rleg2_0015), UniProt B5ZMX7, EC 2.3.1.269
  N-terminal S-1,2-diacyl-sn-glyceryl-L-cysteinyl-[lipoprotein] + a glycerophospholipid = N-acyl-S-1,2-diacyl-sn-glyceryl-L-cysteinyl-[lipoprotein] + a 2-acyl-sn-glycero-3-phospholipid + H(+) [RHEA:48228]
  Location: Cell inner membrane; Multi-pass membrane protein
  Evidence for the pathway: by sequence model
